Lysine biosynthesis
Source: KEGG, through Pathway Commons. Organism: Saccharomyces cerevisiae.
Linked maps: Alanine, aspartate and glutamate metabolism; Aminoacyl-tRNA biosynthesis; Glycine, serine and threonine metabolism; Lysine degradation; Pyruvate metabolism; Tropane, piperidine and pyridine alkaloid biosynthesis
Pathway Commons derived these pairs by rule from the database's reactions. Any PMIDs belong to those reactions, and may not test the pair.

Relations between its molecules:
Aminoadip.-S is used to produce  5-Adenylyl-2-aminoadipate, Holo-Lys2, L-allysine.
C00441 is used to produce L-homoserine.
coenzyme A is used to produce acetyl-CoA [PMID 1371749, 1679347, 2188967, 3709573, 8656081, 10679936 and 14 more]; 2-oxoglutaric acid.
acetyl-CoA is used to produce coenzyme A [PMID 1339386, 2351134, 3709573, 4721607, 7911016, 7913309 and 46 more]; Homocitrate.
Homoisocitrate is used to produce 2-oxaloglutaric acid, but-1-ene-1,2,4-tricarboxylic acid.
L-homoserine is used to produce C00441.
2-oxoadipic acid is used to produce 2-oxaloglutaric acid.
4-phospho-L-aspartic acid is used to produce ATP, L-aspartic acid.
L-glutamic acid is used to produce L-saccharopine.
adenosine 5'-monophosphate is used to produce  5-Adenylyl-2-aminoadipate, Holo-Lys2.
L-saccharopine is used to produce L-glutamic acid; L-allysine [PMID 6434529, 10775527].
L-aspartic acid is used to produce 4-phospho-L-aspartic acid.
but-1-ene-1,2,4-tricarboxylic acid is used to produce Homocitrate, Homoisocitrate.
Homocitrate is used to produce 2-oxoglutaric acid, acetyl-CoA, but-1-ene-1,2,4-tricarboxylic acid.
L-allysine is used to produce Aminoadip.-S, L-saccharopine.
 5-Adenylyl-2-aminoadipate is used to produce ATP, Aminoadip.-S, L-2-Aminoadipate, adenosine 5'-monophosphate.
2-oxoglutaric acid is used to produce Homocitrate, coenzyme A.
L-2-Aminoadipate is used to produce  5-Adenylyl-2-aminoadipate.
Holo-Lys2 is used to produce Aminoadip.-S, adenosine 5'-monophosphate.
2-oxaloglutaric acid is used to produce 2-oxoadipic acid, Homoisocitrate.
Aminoadip.-S reacts with adenosine 5'-monophosphate.
coenzyme A reacts with Homocitrate.
acetyl-CoA reacts with 2-oxoglutaric acid.
2-oxoadipic acid reacts with carbon dioxide.
4-phospho-L-aspartic acid reacts with ADP.
L-glutamic acid reacts with L-allysine.
adenosine 5'-monophosphate reacts with Aminoadip.-S.
L-allysine reacts with Holo-Lys2.
 5-Adenylyl-2-aminoadipate reacts with Holo-Lys2, diphosphoric acid.
Each of diphosphoric acid, Holo-Lys2 reacts with  5-Adenylyl-2-aminoadipate.

Genes (0): 
Small molecules (24):  5-Adenylyl-2-aminoadipate; 2-oxaloglutaric acid; 2-oxoadipic acid; 2-oxoglutaric acid; 4-phospho-L-aspartic acid; ADP; ATP; Aminoadip.-S; C00441; Holo-Lys2; Homocitrate; Homoisocitrate; L-2-Aminoadipate; L-allysine; L-aspartic acid; L-glutamic acid; L-homoserine; L-saccharopine; acetyl-CoA; adenosine 5'-monophosphate; but-1-ene-1,2,4-tricarboxylic acid; carbon dioxide; coenzyme A; diphosphoric acid